iEC1344_C: Reactions with no subsystem
Organism: Escherichia coli C
77 reactions and 38 genes.

reaction | equation | compartment | EC | gene rule | PMID
DsbC:glutathione thiotransferase | Protein disulfide isomerase II (oxidized) + 2 Reduced glutathione → Protein disulfide isomerase II (reduced) + Oxidized glutathione | periplasm | - | DsbC [locus_1815] | -
DsbD reductase | Fused thiol:disulfide interchange protein (oxidized) + Reduced thioredoxin → Fused thiol:disulfide interchange protein (reduced) + Oxidized thioredoxin | cytosol | - | (DsbD [locus_433] and TrxC [locus_4113]) or (DsbD [locus_433] and TrxA [locus_2768]) | -
Glutaredoxin reductase | Glutaredoxin (oxidized) + 2 Reduced glutathione → Glutaredoxin (reduced) + Oxidized glutathione | cytosol | 1.8.4.2 | GrxB [locus_1243] or GrxC [locus_925] or GrxD [locus_1938] or GrxA [locus_193] | -
HHED aldolase | 2 4 dihydroxy hept 2 ene 1 7 dioic acid → Pyruvate + Succinic semialdehyde | cytosol | - | RhmA [locus_1381] | -
dihydrophenylacetyl CoA Hydratase | 1,2-Dihydroxy-1,2-dihydrophenylacetyl-CoA → 2 Hydroxyphenylacetyl CoA + H2O | cytosol | - | - | -
dihydrophenylacetyl CoA Hydratase | 2 3 Dihydroxy 2 3 dihydrophenylacetyl CoA → 3 Hydroxyphenylacetyl CoA + H2O | cytosol | - | - | -
aldehyde dehydrogenase  4 hydroxyphenylacetaldehyde  NAD | 4-Hydroxyphenylacetaldehyde + H2O + NAD+ → 4 Hydroxyphenylacetic acid + 2 H+ + NADH | cytosol | - | FeaB [locus_4239] | -
Lipid IVa periplasm transport via vector periplasm to extracellular | Periplasmic lipid A binding protein + 2,3,2'3'-Tetrakis(beta-hydroxymyristoyl)-D-glucosaminyl-1,6-beta-D-glucosamine 1,4'-bisphosphate → 2 3 2'3' Tetrakis beta hydroxymyristoyl D glucosaminyl 1 6 beta D glucosamine 1 4' bisphosphate | periplasm | - | (LptB [locus_1645] and LptF [locus_558] and LptG [locus_559]) or (LptB [locus_1645] and LptF [locus_558] and LptG [locus_559] and LptC [locus_1643]) | -
phosphoethanolamine transferase  c C16 1 | 2,3,2'3'-Tetrakis(beta-hydroxymyristoyl)-D-glucosaminyl-1,6-beta-D-glucosamine 1,4'-bisphosphate + Phosphatidylethanolamine (dihexadec-9enoyl, n-C16:1) → 1,2-Diacyl-sn-glycerol (dihexadec-9-enoyl, n-C16:1) + 1' Phosphoethanolamin lipidIVa | periplasm | - | EptB [locus_4155] | -
phosphoethanolamine transferase  c C16 1 | 1' Phosphoethanolamin lipidIVa + Phosphatidylethanolamine (dihexadec-9enoyl, n-C16:1) → 1,2-Diacyl-sn-glycerol (dihexadec-9-enoyl, n-C16:1) + 1' 4' bisphosphoethanolamin lipidIVa | periplasm | - | EptB [locus_4155] | -
diphosphoethanolamine lipid IVa transport via vector periplasm to extracellular | 1' 4' bisphosphoethanolamin lipidIVa + Periplasmic lipid A binding protein → 1' 4' bisphosphoethanolamin lipidIVa | periplasm | - | (LptB [locus_1645] and LptF [locus_558] and LptG [locus_559]) or (LptB [locus_1645] and LptF [locus_558] and LptG [locus_559] and LptC [locus_1643]) | -
phosphoethanolamine transferase  c C18 1 | 1' Phosphoethanolamin lipidIVa + Phosphatidylethanolamine (dioctadec-11-enoyl, n-C18:1) → 1,2-Diacyl-sn-glycerol (dioctadec-11-enoyl, n-C18:1) + 1' 4' bisphosphoethanolamin lipidIVa | periplasm | - | EptB [locus_4155] | -
Lipa core abundances | 0.375 1' Phosphoethanolamin lipidIVa + 0.625 2,3,2'3'-Tetrakis(beta-hydroxymyristoyl)-D-glucosaminyl-1,6-beta-D-glucosamine 1,4'-bisphosphate → 2 3 2'3' Tetrakis beta hydroxymyristoyl D glucosaminyl 1 6 beta D glucosamine 1 4' bisphosphate | periplasm | - | - | -
Lipid IVa core periplasm transport via vector periplasm to extracellular | Periplasmic lipid A binding protein + 2 3 2'3' Tetrakis beta hydroxymyristoyl D glucosaminyl 1 6 beta D glucosamine 1 4' bisphosphate → 2 3 2'3' Tetrakis beta hydroxymyristoyl D glucosaminyl 1 6 beta D glucosamine 1 4' bisphosphate | periplasm | - | (LptB [locus_1645] and LptF [locus_558] and LptG [locus_559]) or (LptB [locus_1645] and LptF [locus_558] and LptG [locus_559] and LptC [locus_1643]) | -
phosphoethanolamine transferase  c C18 1 | 2,3,2'3'-Tetrakis(beta-hydroxymyristoyl)-D-glucosaminyl-1,6-beta-D-glucosamine 1,4'-bisphosphate + Phosphatidylethanolamine (dioctadec-11-enoyl, n-C18:1) → 1,2-Diacyl-sn-glycerol (dioctadec-11-enoyl, n-C18:1) + 1' Phosphoethanolamin lipidIVa | periplasm | - | EptB [locus_4155] | -
core oligosaccharide lipid IVa hexadecanoate transferase  n C16 0   extracellular membrane | H+ + Hexadecanoate (n-C16:0) + 2,3,2'3'-Tetrakis(beta-hydroxymyristoyl)-D-glucosaminyl-1,6-beta-D-glucosamine 1,4'-bisphosphate → H2O + Lipid IVa with palmitoyl | extracellular space | - | - | -
Endotoxin Synthesis myristoyl transferase | KDO(2)-lipid IV(A) with laurate + Myristoyl-ACP (n-C14:0ACP) → Acyl carrier protein + KDO 2 lipid A | cytosol | - | LpxM [locus_2491] | -
heptosyltransferase I LPS core synthesis | ADP-L-glycero-D-manno-heptose + KDO 2 lipid A → ADP + H+ + Heptosyl kdo2 lipidA | cytosol | - | RfaC [locus_915] | -
heptosyltransferase II LPS core synthesis | ADP-L-glycero-D-manno-heptose + Heptosyl kdo2 lipidA → ADP + H+ + Heptosyl heptosyl kdo2 lipidA | cytosol | - | RfaF [locus_916] | -
LPS heptose kinase I LPS core synthesis | ATP + Heptosyl heptosyl kdo2 lipidA → ADP + H+ + Phospho heptosyl heptosyl kdo2 lipidA | cytosol | - | RfaP [locus_907] | -
heptosyltransferase III  LPS core synthesis | ADP-L-glycero-D-manno-heptose + Phospho heptosyl heptosyl kdo2 lipidA → ADP + H+ + Heptosyl-phospho-heptosyl-heptosyl-kdo2-lipidA | cytosol | - | RfaQ [locus_905] | -
Endotoxin Synthesis  lauroyl transferase | Dodecanoyl-ACP (n-C12:0ACP) + KDO(2)-lipid IV(A) with laurate → Acyl carrier protein + KDO 2 lipid A with laurate | cytosol | - | LpxM [locus_2491] | -
heptosyltransferase I LPS core synthesis | ADP-L-glycero-D-manno-heptose + KDO 2 lipid A with laurate → ADP + H+ + Heptosyl kdo2 lipidA with laurate | cytosol | - | RfaC [locus_915] | -
heptosyltransferase II LPS core synthesis | ADP-L-glycero-D-manno-heptose + Heptosyl kdo2 lipidA with laurate → ADP + H+ + Heptosyl heptosyl kdo2 lipidA with laurate | cytosol | - | RfaF [locus_916] | -
LPS heptose kinase I LPS core synthesis | ATP + Heptosyl heptosyl kdo2 lipidA with laurate → ADP + H+ + Phospho heptosyl heptosyl kdo2 lipidA with laurate | cytosol | - | RfaP [locus_907] | -
heptosyltransferase III  LPS core synthesis | ADP-L-glycero-D-manno-heptose + Phospho heptosyl heptosyl kdo2 lipidA with laurate → ADP + H+ + Heptosyl phospho heptosyl heptosyl kdo2 lipidA with laurate | cytosol | - | RfaQ [locus_905] | -
Endotoxin Synthesis  phosphotransferase  n C12 0 | KDO 2 lipid A + 1,2-didodecanoyl-sn-glycerol 3-phosphate → 1,2-Diacyl-sn-glycerol (didodecanoyl, n-C12:0) + KDO 2 lipid A with 1 diphosphate | periplasm | - | LpxT [locus_3248] | -
Endotoxin Synthesis  lipid A Structures | 0.6267 KDO 2 lipid A + 0.05 KDO 2 lipid A with laurate + 0.3133 KDO 2 lipid A with 1 diphosphate → KDO(2)-lipid (A) | periplasm | - | - | -
Lipid A periplasm transport via vector periplasm to extracellular | Periplasmic lipid A binding protein + KDO(2)-lipid (A) → KDO 2 lipid A | periplasm | - | (LptB [locus_1645] and LptF [locus_558] and LptG [locus_559]) or (LptB [locus_1645] and LptF [locus_558] and LptG [locus_559] and LptC [locus_1643]) | -
Endotoxin Synthesis  phosphotransferase  n C14 0 | KDO 2 lipid A + 1,2-ditetradecanoyl-sn-glycerol 3-phosphate → 1,2-Diacyl-sn-glycerol (ditetradecanoyl, n-C14:0) + KDO 2 lipid A with 1 diphosphate | periplasm | - | LpxT [locus_3248] | -
Endotoxin Synthesis  phosphotransferase  n C14 1 | KDO 2 lipid A + 1,2-ditetradec-7-enoyl-sn-glycerol 3-phosphate → 1,2-Diacyl-sn-glycerol (ditetradec-7-enoyl, n-C14:1) + KDO 2 lipid A with 1 diphosphate | periplasm | - | LpxT [locus_3248] | -
Endotoxin Synthesis  phosphotransferase  n C16 0 | KDO 2 lipid A + 1,2-dihexadecanoyl-sn-glycerol 3-phosphate → 1,2-Diacyl-sn-glycerol (dihexadecanoyl, n-C16:0) + KDO 2 lipid A with 1 diphosphate | periplasm | - | LpxT [locus_3248] | -
Endotoxin Synthesis  phosphotransferase  n C16 1 | KDO 2 lipid A + 1,2-dihexadec-9-enoyl-sn-glycerol 3-phosphate → 1,2-Diacyl-sn-glycerol (dihexadec-9-enoyl, n-C16:1) + KDO 2 lipid A with 1 diphosphate | periplasm | - | LpxT [locus_3248] | -
Endotoxin Synthesis  phosphotransferase  n C18 0 | KDO 2 lipid A + 1,2-dioctadecanoyl-sn-glycerol 3-phosphate → 1,2-Diacyl-sn-glycerol (dioctadecanoyl, n-C18:0) + KDO 2 lipid A with 1 diphosphate | periplasm | - | LpxT [locus_3248] | -
Endotoxin Synthesis  phosphotransferase  n C18 1 | KDO 2 lipid A + 1,2-dioctadec-11-enoyl-sn-glycerol 3-phosphate → 1,2-Diacyl-sn-glycerol (dioctadec-11-enoyl, n-C18:1) + KDO 2 lipid A with 1 diphosphate | periplasm | - | LpxT [locus_3248] | -
Phosphonate hydrogenase (periplasm) | H2O + Phosphonate → Hydrogen + Phosphate | periplasm | - | PhoA [locus_4185] | -
phosphoethanolamine Lipid A periplasm transport via vector periplasm to extracellular | Periplasmic lipid A binding protein + Phosphoethanolamine KDO(2)-lipid (A) → Phosphoethanolamine KDO 2 lipid A | periplasm | - | (LptB [locus_1645] and LptF [locus_558] and LptG [locus_559]) or (LptB [locus_1645] and LptF [locus_558] and LptG [locus_559] and LptC [locus_1643]) | -
Flavodoxin reductase (NADPH) | Flavodoxin (oxidized) - obsolete + H+ + NADPH → Flavodoxin (reduced) - obsolete + NADP+ | cytosol | 1.19.1.1 | (FldA [locus_3575] and Fpr [locus_2055]) or (FldB [locus_1813] and Fpr [locus_2055]) | -
glucosyltransferase I LPS core synthesis | R1 inner core oligosaccharide lipid A E coli + UDPglucose → R1 glucosyl inner core oligosaccharide lipid A + H+ + UDP | cytosol | - | RfaG [locus_906] | -
glucosyltransferase II  LPS R1 core synthesis | R1 glucosyl glucosyl inner core oligosaccharide lipid A + UDPglucose → R1 glucosyl glucosyl glucosyl inner core oligosaccharide lipid A + H+ + UDP | cytosol | - | - | -
glucosyltransferase I LPS core synthesis | R1 inner core oligosaccharide lipid A E coli with laurate + UDPglucose → R1 glucosyl inner core oligosaccharide lipid A with laurate + H+ + UDP | cytosol | - | RfaG [locus_906] | -
glucosyltransferase II  LPS R1 core synthesis | R1 glucosyl glucosyl inner core oligosaccharide lipid A with laurate + UDPglucose → R1 glucosyl glucosyl glucosyl inner core oligosaccharide lipid A with laurate + H+ + UDP | cytosol | - | - | -
Endotoxin Synthesis  phosphotransferase  n C12 0 | Core oligosaccharide lipid A + 1,2-didodecanoyl-sn-glycerol 3-phosphate → 1,2-Diacyl-sn-glycerol (didodecanoyl, n-C12:0) + Core oligosaccharide lipid A with 1' diphosphate | periplasm | - | LpxT [locus_3248] | -
Endotoxin Synthesis  lipid A Structures | 0.05 Core oligosaccharide lipid A with laurate + 0.3133 Core oligosaccharide lipid A with 1' diphosphate + 0.6267 Core oligosaccharide lipid A → | periplasm | - | - | -
Endotoxin Synthesis  phosphotransferase  n C14 0 | Core oligosaccharide lipid A + 1,2-ditetradecanoyl-sn-glycerol 3-phosphate → 1,2-Diacyl-sn-glycerol (ditetradecanoyl, n-C14:0) + Core oligosaccharide lipid A with 1' diphosphate | periplasm | - | LpxT [locus_3248] | -
Endotoxin Synthesis  phosphotransferase  n C14 1 | Core oligosaccharide lipid A + 1,2-ditetradec-7-enoyl-sn-glycerol 3-phosphate → 1,2-Diacyl-sn-glycerol (ditetradec-7-enoyl, n-C14:1) + Core oligosaccharide lipid A with 1' diphosphate | periplasm | - | LpxT [locus_3248] | -
Endotoxin Synthesis  phosphotransferase  n C16 0 | Core oligosaccharide lipid A + 1,2-dihexadecanoyl-sn-glycerol 3-phosphate → 1,2-Diacyl-sn-glycerol (dihexadecanoyl, n-C16:0) + Core oligosaccharide lipid A with 1' diphosphate | periplasm | - | LpxT [locus_3248] | -
Endotoxin Synthesis  phosphotransferase  n C16 1 | Core oligosaccharide lipid A + 1,2-dihexadec-9-enoyl-sn-glycerol 3-phosphate → 1,2-Diacyl-sn-glycerol (dihexadec-9-enoyl, n-C16:1) + Core oligosaccharide lipid A with 1' diphosphate | periplasm | - | LpxT [locus_3248] | -
Endotoxin Synthesis  phosphotransferase  n C18 0 | Core oligosaccharide lipid A + 1,2-dioctadecanoyl-sn-glycerol 3-phosphate → 1,2-Diacyl-sn-glycerol (dioctadecanoyl, n-C18:0) + Core oligosaccharide lipid A with 1' diphosphate | periplasm | - | LpxT [locus_3248] | -
Endotoxin Synthesis  phosphotransferase  n C18 1 | Core oligosaccharide lipid A + 1,2-dioctadec-11-enoyl-sn-glycerol 3-phosphate → 1,2-Diacyl-sn-glycerol (dioctadec-11-enoyl, n-C18:1) + Core oligosaccharide lipid A with 1' diphosphate | periplasm | - | LpxT [locus_3248] | -
mannosyltransferase I  LPS O6 antigen biosynthesis | GDP-D-mannose + Undecaprenyl diphospho N-acetyl-glucosamine → GDP + Mannosyl N acetylglucosamyl undecaprenyl diphosphate | cytosol | - | - | -
mannosyltransferase II  LPS O6 antigen biosynthesis | GDP-D-mannose + Mannosyl N acetylglucosamyl undecaprenyl diphosphate → GDP + Mannosyl mannosyl N acetylglucosamyl undecaprenyl diphosphate | cytosol | - | - | -
galactosyltransferase I  LPS O6 antigen biosynthesis | Mannosyl mannosyl N acetylglucosamyl undecaprenyl diphosphate + UDP-N-acetyl-D-galactosamine → N acetylgalactosamyl mannosyl mannosyl N acetylglucosamyl undecaprenyl diphosphate + UDP | cytosol | - | - | -
glucosyltransferase I  LPS O16 antigen biosynthesis | N acetylgalactosamyl mannosyl mannosyl N acetylglucosamyl undecaprenyl diphosphate + UDPglucose → O6 antigen undecaprenyl diphosphate + UDP | cytosol | - | - | -
O6 antigen polymerase  periplasm | 2 O6 antigen undecaprenyl diphosphate → H+ + O6 antigen x2 undecaprenyl diphosphate + Undecaprenyl diphosphate | periplasm | - | Cld [locus_3348] | -
O6 antigen polymerase  periplasm | O6 antigen x2 undecaprenyl diphosphate + O6 antigen undecaprenyl diphosphate → H+ + O6 antigen x3 undecaprenyl diphosphate + Undecaprenyl diphosphate | periplasm | - | Cld [locus_3348] | -
O6 antigen polymerase  periplasm | O6 antigen x3 undecaprenyl diphosphate + O6 antigen undecaprenyl diphosphate → H+ + O6 antigen x4 undecaprenyl diphosphate + Undecaprenyl diphosphate | periplasm | - | Cld [locus_3348] | -
O6 anitgen  x4  ligase  periplasm | Core oligosaccharide lipid A + O6 antigen x4 undecaprenyl diphosphate → H+ + O6 antigen x4 core oligosaccharide lipid A + Undecaprenyl diphosphate | periplasm | - | - | -
O6 antigen  x4  core oligosaccharide lipid A transport  periplasm to extracellular | Periplasmic lipid A binding protein + O6 antigen x4 core oligosaccharide lipid A → O6 antigen x4 core oligosaccharide lipid A | periplasm | - | (LptB [locus_1645] and LptF [locus_558] and LptG [locus_559]) or (LptB [locus_1645] and LptF [locus_558] and LptG [locus_559] and LptC [locus_1643]) | -
Endotoxin Synthesis  phosphorylase | KDO 2 lipid A + Undecaprenyl diphosphate → KDO 2 lipid A with 1 diphosphate + Undecaprenyl phosphate | periplasm | - | LpxT [locus_3248] | -
Endotoxin Synthesis  phosphorylase | Core oligosaccharide lipid A + Undecaprenyl diphosphate → Core oligosaccharide lipid A with 1' diphosphate + Undecaprenyl phosphate | periplasm | - | LpxT [locus_3248] | -
core oligosaccharide lipid A transport via vector  periplasm to extracellular | Periplasmic lipid A binding protein + Core oligosaccharide lipid A → Core oligosaccharide lipid A with abundances | periplasm | - | (LptB [locus_1645] and LptF [locus_558] and LptG [locus_559]) or (LptB [locus_1645] and LptF [locus_558] and LptG [locus_559] and LptC [locus_1643]) | -
enterobacterial common antigen  x4  core oligosaccharide lipid A transport  periplasm to extracellular | Periplasmic lipid A binding protein + (enterobacterial common antigen)x4 core oligosaccharide lipid A → enterobacterial common antigen x4 core oligosaccharide lipid A | periplasm | - | (LptB [locus_1645] and LptF [locus_558] and LptG [locus_559]) or (LptB [locus_1645] and LptF [locus_558] and LptG [locus_559] and LptC [locus_1643]) | -
arabinose modified core oligosaccharide lipid A transport via vector  periplasm to extracellular | Periplasmic lipid A binding protein + 4-Amino-4-deoxy-L-arabinose modified core oligosaccharide lipid A → 4 Amino 4 deoxy L arabinose modified core oligosaccharide lipid A | periplasm | - | (LptB [locus_1645] and LptF [locus_558] and LptG [locus_559]) or (LptB [locus_1645] and LptF [locus_558] and LptG [locus_559] and LptC [locus_1643]) | -
cold Lipid A periplasm transport via vector periplasm to extracellular | Periplasmic lipid A binding protein + Cold adapted KDO(2)-lipid (A) → Cold adapted KDO 2 lipid A | periplasm | - | (LptB [locus_1645] and LptF [locus_558] and LptG [locus_559]) or (LptB [locus_1645] and LptF [locus_558] and LptG [locus_559] and LptC [locus_1643]) | -
2.6.1.82-RXN | 2-Oxoglutarate + Putrescine ⇌ L-Glutamate + H2O + 1-pyrroline | cytosol | - | PatA [locus_1064] | -
RXN-13456 | L-Glutamate + N-acetylglutaminylglutamine amide → L-Glutamine + N-acetylglutaminylglutamine | cytosol | - | YafJ [locus_4214] | -
3-DEHYDRO-L-GULONATE-2-DEHYDROGENASE-RXN | 2,3-Dioxo-L-gulonate + H+ + NADPH → 3-Dehydro-L-gulonate + NADP+ | cytosol | - | YiaK [locus_3619] | -
CARBOXYMETHYLENEBUTENOLIDASE-RXN | 4-carboxylatomethylenebut-2-en-4-olide + H2O → H+ + Maleylacetate | cytosol | - | locus_997 or YsgA [locus_2827] | -
CYCLOHEXADIENYL-DEHYDROGENASE-RXN | L-Arogenate + NAD+ → CO2 + NADH + L-Tyrosine | cytosol | - | TyrA [locus_4083] | -
DHLBXANAU-RXN | Chloride + Glycolate + H+ ⇌ Chloroacetate + H2O | cytosol | - | YigB [locus_2797] | -
L-ARABINOSE-1-DEHYDROGENASE-RXN | L-arabinono-1,4-lactone + H+ + NADH ⇌ L-Arabinose + NAD+ | cytosol | - | YdgJ [locus_1909] | -
L-IDITOL-2-DEHYDROGENASE-RXN | H+ + NADH + L Sorbose → L-iditol + NAD+ | cytosol | - | YjjN [locus_3010] | -
RXN-8643 | 2-hydroxy-3-oxosuccinate(2-) + H+ + NADH ⇌ (2R,3S)-tartrate + NAD+ | cytosol | - | DmlA [locus_2433] | -
RXN-9868 | H2O + Trans-dienelactone → H+ + Maleylacetate | cytosol | - | locus_997 or YsgA [locus_2827] | -
SUCROSE-PHOSPHORYLASE-RXN | Phosphate + Sucrose → D-Fructose + D-Glucose 1-phosphate | cytosol | - | YcjM [locus_2906] | -
TARTRATE-DEHYDROGENASE-RXN | 2-hydroxy-3-oxosuccinate(2-) + H+ + NADH ⇌ NAD+ + L-tartrate | cytosol | - | DmlA [locus_2433] | -